The signaling responses under iron (Fe) toxicity in the root tips
Ion toxicity in waterlogged soils: mechanisms of root response and adaptive strategies. Lin Zhang, et al. Front Plant Sci. 2025;16(NA). PMC12394171, F2

Model of the signaling responses under iron (Fe) toxicity in the root tips. Iron toxicity, caused by high soil-solution Fe²+, is common in waterlogged soil. The oxidized surface layer ranges from 0.2 to 1 cm, and Fe²+ peaks at 2–15 cm, affecting plant roots as redox reactions impact Fe valence and uptake. In Arabidopsis, direct contact between root tips and excess Fe inhibits primary root elongation by reducing cell division and elongation, without affecting the G2-M transition. Ethylene is involved, as ethylene-related mutants show varying sensitivities to Fe toxicity. Excess Fe also modulates H2O2/O2 - balance and NO levels, with ethylene countering growth inhibition by regulating NO. The GSNOR gene is key for Fe tolerance across species, regulating a pathway related to root-stem cell death. Lateral root formation is impacted indirectly, via the root tip, which senses excess Fe. Reduced formation links to auxin, while the PIN2 and AUX1 genes play positive roles. ROS signaling is essential, and excess Fe increases ferritin. The PIN2 gene affects auxin distribution under Fe stress, potentially redirecting root growth
